Text mining of the figure suggests these Homo sapiens genes: IARS1, IRS1, IRS2, IRS4, MAPK1, MAPK3, MAPK11, MAPK12, MAPK13, MAPK14, MAPK8, MAPK9, MAPK10, PIK3CA, PIK3CB, PIK3CD, PIK3CG, PIK3R3, PIK3R4, PIK3R5, PIK3R6, PIK3R1, PIK3R2, FBN1

Caption: Insulin binds to tyrosine kinase receptors leading to dimerization and phosphorylation of tyrosine residues. Activated tyrosine residues phosphorylate to IRS proteins to activate the PI3K and MAPK signaling pathway. Overexpression of PLAGL1 leads to 6q-related transient neonatal diabetes mellitus by damaging the MAPK and PI3K pathways in β cells responsible for β-cell proliferation and glucose-induced insulin secretion
Paper: Successful Transition to Sulfonylurea for Relapsed Monogenic Diabetes Due to Rare 6q23.3 Duplication. Doha Hassan, et al. JCEM Case Rep. 2024 Oct;2(10). PMC11482010, F3
Pathway figure: Insulin binds to tyrosine kinase receptors leading to dimerization and phosphorylation of tyrosine residues
